Regulon: LndYR regulon
Organism: Janibacter sp. HTCC2649
Source: RegPrecise 3
Regulator type: Transcription factor
Size: 3 genes in 1 operons
Method: comparative genomics reconstruction; positions are relative to the first gene's start codon
Biological process: Antibiotic resistance
Regulator family: GntR/Others
Regulator locus tag: JNB_13093
Regulog: LndYR - Micrococcineae

Regulated operons:
- lndYR-lndWA-lndWP. Site: ATTGTGCTAGTTACCTAGTGGAAT at -84 (score 5.7). Genes: lndYR (JNB_13093): Transcriptional regulator of landomycin production, GntR family; lndWA (JNB_13088): Landomycin ABC transporter, ATP-binding protein; lndWP (JNB_13083): Landomycin ABC transporter, permease protein.
